IQCF6 (Homo sapiens): relations recorded in Comparative Toxicogenomics Database

IQCF6 is affected by benzo[a]pyrene [PMID 27901495]; valproic acid [PMID 29154799].